MNXR176067: 4-aminobenzene-1,4-diol deaminase

Reaction: 4-Aminocatechol = NH4(+) + catechol
Not balanced or not checked.

The same reaction in each source database:
- ModelSEED rxn21897 (4-aminobenzene-1,4-diol deaminase; RXN-11509.c): 3 H+ + 4-Aminocatechol = NH3 + Catechol
